A drug

## Properties
Formula: C19H14F2N6O. C7H8O3S
Exact mass: 552.1391
Mol weight: 552.55

## Efficacy
Antineoplastic, PARP inhibitor

## Diseases
Breast cancer (BRCA mutated, HER2 negative)
Prostate cancer, castration-resistant (HRR gene mutated)

## Targets
PARP1
PARP2

## Pathways of the targets
Base excision repair (hsa03410)
NF-kappa B signaling pathway (hsa04064)
Apoptosis (hsa04210)
Necroptosis (hsa04217)

## Class
Antineoplastic
DG02942  PARP inhibitor

The drug described above: Talazoparib tosylate (USAN)
KEGG drug D10733
Also called: Talazoparib tosilate (JAN); Talzenna (TN)

## Classification
Anatomical Therapeutic Chemical (ATC) classification > L ANTINEOPLASTIC AND IMMUNOMODULATING AGENTS > L01 ANTINEOPLASTIC AGENTS > L01X OTHER ANTINEOPLASTIC AGENTS > L01XK Poly (ADP-ribose) polymerase (PARP) inhibitors > L01XK04 Talazoparib
USP drug classification > Antineoplastics > Molecular Target Inhibitors > Poly (ADP-ribose) Polymerase Inhibitors > Talazoparib
Therapeutic category of drugs in Japan > 4  Agents affecting cellular function > 42  Antineoplastics > 429  Miscellaneous > 4291  Other Antitumors
Drug groups > Antineoplastic > DG02942  PARP inhibitor > DG01865  Talazoparib
Drug classes > Antineoplastic > DG02942  PARP inhibitor
Target-based classification of drugs > Enzymes > Transferases (EC2) > Pentosyltransferases > PARP1
Target-based classification of drugs > Enzymes > Transferases (EC2) > Pentosyltransferases > PARP2
New drug approvals in the USA [br08319.html] > New molecular entities and new therapeutic biological products
New drug approvals in Europe [br08329.html] > European public assessment reports (EPAR) authorised medicine
New drug approvals in Japan [br08318.html] > Drugs with new active ingredients
New drug approvals in the USA, Europe and Japan [br08328.html] > Approval dates by FDA, EMA and PMDA
Pharmacogenomic biomarkers [br08341.html] > Somatic variations in targeted cancer therapies

## Comment
Treatment of solid tumors and hematological malignancies
Therapeutic category: 4291
ATC code: L01XK04
Chemical structure group: DG01865
Product (DG01865): D10733<JP/US>

## Cross-references
CAS: 1373431-65-2
PubChem: 254741694
